Reaction: L-serine hydro-lyase (adding indole; L-tryptophan-forming)
KEGG reaction R00674

## Equation
L-Serine + Indole <=> L-Tryptophan + H2O

## Compounds
H2O (C00001, H2O)
L-Serine (C00065, C3H7NO3)
L-Tryptophan (C00078, C11H12N2O2)
Indole (C00463, C8H7N)

## Substrate-product pairs
L-Tryptophan / Indole (RC00209)
L-Serine / L-Tryptophan (RC00210)

## Pathways
Phenylalanine, tyrosine and tryptophan biosynthesis (map00400)
Metabolic pathways (map01100)
Biosynthesis of secondary metabolites (map01110)

## Enzymes
tryptophan synthase (indole-salvaging) (EC 4.2.1.122)
tryptophan synthase (EC 4.2.1.20)

## Orthologs
tryptophan synthase alpha chain (trpA, K01695): Arabidopsis TSA1, AT4G02610; E. coli trpA
tryptophan synthase beta chain (trpB, K01696): Arabidopsis TSB2, AT5G28237, TSB1; E. coli trpB
tryptophan synthase beta chain (trpB, K06001): Arabidopsis TSBtype2

## Comment
multi-step reaction
intermediate (2-aminoacrylate Schiff base with PLP)

## Cross-references
RHEA: 26437
